Reaction: hDPP4 [side 1] + MERS-CoV pseudovirus [side 2] = hDPP4 [side 2] + MERS-CoV pseudovirus [side 1]
Mass and charge balanced. Transport between compartments.

The same reaction in each source database:
- SABIO-RK: hDPP4 [inside] + MERS-CoV pseudovirus [outside] <=> hDPP4 [outside] + MERS-CoV pseudovirus [inside]

Names: 15505; angiotensin-converting enzyme 2
EC numbers: 3.4.17.23 (angiotensin-converting enzyme 2)
Source identifiers: SABIO-RK 15505#2
MetaNetX MNXR194942
